Pathway figure: The anti-inflammatory effects of MPQP on the LPS-induced inflammatory pathway
Paper: Anti-inflammatory effects of a novel compound, MPQP, through the inhibition of IRAK1 signaling pathways in LPS-stimulated RAW 264.7 macrophages. Ba Reum Kim, et al. BMB Rep. 2018 Jun;51(6):308-313. PMC6033069, F4
Automatic matches of the figure's words to Homo sapiens gene names (unchecked): TLR4, MYD88, IRAK4, IRAK1, TRAF6
Automatic matches of the figure's words to Mus musculus gene names (unchecked): Myd88, Irak4, Irak1, Traf6, ras

Caption: Schematic representation of the anti-inflammatory effects of MPQP on the LPS-induced inflammatory pathway. MPQP inhibited LPS-induced activation of IRAK1 or its upstream factors and sequentially suppressed the activation of downstream kinases. As a result of IRAK1 inhibition, the expression of pro-inflammatory mediators was decreased.
